Mesylates
Electrophorus electricus, Comparative Toxicogenomics Database, MeSH D008698

Mesylates analog results in decreased activity of protein:
- ACHE (PMID 30088833)
